cdsA, CDP-diglyceride synthase (Escherichia coli K-12)

Lipid-related gene in the LIPID MAPS Proteome Database (LMP007763). Gene ID 944876. UniProt P0ABG1.

Synonyms: ECK0174; JW5810
Summary: CdsA binds RNaseE. [More information is available at EcoGene: EG10139].
Catalytic Activity: CTP + phosphatidate = diphosphate + CDP- diacylglycerol.
Pathway: Phospholipid metabolism; CDP-diacylglycerol biosynthesis; CDP-diacylglycerol from sn-glycerol 3-phosphate: step 3/3.
Similarity: Belongs to the CDS family. {ECO:0000305}.
Subcellular Location: Cell inner membrane; Multi-pass membrane protein.
KEGG pathways: Glycerophospholipid metabolism; Metabolic pathways; Phosphatidylethanolamine (PE) biosynthesis, PA => PS => PE
BioCyc pathways: CDP-diacylglycerol biosynthesis I; CDP-diacylglycerol biosynthesis II; phosphatidylglycerol biosynthesis II (non-plastidic); phosphatidylglycerol biosynthesis I (plastidic); phospholipid biosynthesis I
GO function: phosphatidate cytidylyltransferase activity (IDA)
GO process: CDP-diacylglycerol biosynthetic process (IDA)
GO component: integral component of membrane (IEA); plasma membrane (IDA)
Domains: Phosphatidate cytidylyltransferase